EC 4.2.1.36, homoaconitate hydratase (SABIO-RK enzyme)
Other names: (1R,2S)-1-hydroxybutane-1,2,4-tricarboxylate hydro-lyase [(Z)-but-1-ene-1,2,4-tricarboxylate-forming]; homoaconitase; cis-homoaconitase; HACN; Lys4; LysF; 2-hydroxybutane-1,2,4-tricarboxylate hydro-lyase (incorrect)
Class: Lyases > Carbon-oxygen lyases > Hydro-lyases

Reactions measured:
- D-Malate <-> H2O + Maleate
- Homocitrate <-> H2O + But-1-ene-1,2,4-tricarboxylate
- Homoisocitrate <-> H2O + But-1-ene-1,2,4-tricarboxylate
- H2O + cis-Homo(2)-aconitate <-> Homo(2)-citrate
- H2O + cis-Homo(3)-aconitate <-> Homo(3)-citrate
- H2O + cis-Homo(4)-aconitate <-> Homo(4)-citrate
- H2O + cis-Homo(2)-aconitate <-> Homo(2)-isocitrate
- H2O + cis-Homo(3)-aconitate <-> Homo(3)-isocitrate
- H2O + cis-Homo(4)-aconitate <-> Homo(4)-isocitrate